MNXR148713: 1-O-trans-Cinnamoyl-beta-D-glucopyranose:alcohol O-cinnamoyltransferase

Reaction: D-glucose (MNXM1364061) + Alkyl cinnamate (MNXM735269) = 1-O-(trans-cinnamoyl)-beta-D-glucose (MNXM1616) + Alcohol (MNXM730847)
Not balanced or not checked.
EC numbers: 2.3.1.152 (alcohol O-cinnamoyltransferase)

The same reaction in each source database:
- ModelSEED rxn11604 (1-O-trans-Cinnamoyl-beta-D-glucopyranose:alcohol O-cinnamoyltransferase; R04411): Alcohol + trans-Cinnamoyl beta-D-glucoside = D-Glucose + Alkyl cinnamate
